Docirbrutinib (USAN/INN)
KEGG drug D13142

[Properties]
- Formula: C33H31FN6O3
- Exact mass: 578.2442
- Mol weight: 578.63

[Efficacy]
- Antineoplastic, Bruton's tyrosine kinase inhibitor

[Targets]
- BTK

[Pathways of the targets]
- Platelet activation (hsa04611)
- B cell receptor signaling pathway (hsa04662)

[Class]
- Antineoplastic
- DG01918  Tyrosine kinase inhibitor
- DG02022  BTK inhibitor

[Classification]
- Drug groups > Antineoplastic > DG01918  Tyrosine kinase inhibitor > DG02022  BTK inhibitor > DG03356  Docirbrutinib
- Target-based classification of drugs > Protein kinases > Non-receptor tyrosine kinases > TEC family > BTK

[Comment]
- Treatment of B-cell malignancies
- Chemical structure group: DG03356

[Cross-references]
- CAS: 2227211-00-7
- PubChem: 518038664
